Pathway figure: Polyhydroxyalkanoate (PHA) Production in Pseudomonas sp. phDV1 Strain Grown on Phenol as Carbon Sources
Paper: Polyhydroxyalkanoate (PHA) Production in Pseudomonas sp. phDV1 Strain Grown on Phenol as Carbon Sources. Iliana Kanavaki, et al. Microorganisms. 2021 Aug;9(8):1636. PMC8398824, F2

Caption: Meta-cleavage pathway of phenol degradation and the synthesis of PHA in Pseudomonas sp. phDV1. Abbreviations of enzymes: PH, phenol hydroxylase; C23O, catechol 2,3-dioxygenase; C12O, catechol 1,2-dioxygenase; PhaA, acetyl-CoA acetyltransferase; PhaB, acetyl-CoA reductase; PhaC, PHA synthase.
